Regulon: STB5 regulon (part 2 of 4)
Species: Saccharomyces cerevisiae S288c
Database: YEASTRACT+
Systematic name: YHR178W
Product: Stb5p
Targets: 4322 genes: 646 with DNA binding evidence, 4224 with expression evidence, 548 with both
Sign: positive means that the factor raises the gene's expression

TIM9, EAF5, PMP2, EDC3, WBP1, IRC22, MNN1, YND1, NUG1, TMA20, SEC3, AFG3, SBH2, GPA2, SRB4, PRO3, ZRG8, EDC2, ARB1, GLN3, MXR1, ACA1, SAP1, ISD11, TPA1,
HOM3, HIS1, FCY2, PET117, PCL6, FCY21, CEM1, THO1, ICL1, RNR1, RPS24A, PTP3, YER076C, SER3, GET2, ILV1, TRP2, MET6, PUP3, RPS8B, TMN3, RPL23B, SHO1, RSP5, LCP5,
SAK1, RPS26B, GLC7, RTR1, SPT15, BEM2, CHD1, PAB1, GRX4, YER186C, YRF1-2, YFL068W, YFL065C, AGP3, ALR2, RPO41, MOB2, MIL1, HAC1, BUD27, FRS2, CDC4, SMC1, SPB4, DEG1,
SAD1, GCN20, MIC19, CSS2, CDC14, PTR3, MET10, RPL29, QCR6, PHO4, DUG1, BNA6, IRC7, MNT2, ZRT1, HXK2, GUS1, RTF1, YGL235W, ADE57, TAN1, VRG4, NIF3, BOL2, SIP2,
POX1, ARO8, EMP24, TPN1, NUP49, YGL159W, CDC43, PEX14, INO80, ARO2, ROG1, MRF1, GPI10, FLC3, MET13, PRP43, YGL114W, SLD3, TAF6, NSA1, YGL108C, RMD9, ARC1, RPL28, LSG1,
USE1, SRM1, NUP145, YGL088W, HNM1, RPL7A, PYC1, SDS23, OLE1, TIF4632, HEM2, MIG1, CGR1, SCW11, CWH41, TRP5, STT3, JAC1, PUF4, ERG4, LEU1, PMA1, EFM5, PEX31, PRP18,
MCY1, YGR017W, YGR018C, RPS25A, RPL26B, BUD9, YGR045C, TFC4, SCM4, YGR054W, RSC1, ERG25, YGR067C, ART5, SMD1, PAC10, GCD2, UTP22, PRP31, VAS1, NOP7, CLB1, CLB6, SPT6, YGR117C,
MEP1, YGR122W, PPT1, ASN2, UTP8, SYF2, RPL24B, CYS4, PTI1, MTR3, NSR1, TIF4631, PUS6, RBG2, ATF2, TYS1, HIP1, SKI6, ELP2, ADE3, CIR1, YGR210C, ZPR1, CCH1, SMI1,
YHB1, PEX21, PFK1, SDA1, NOP19, APL6, BUD32, MES1, FOL2, SLH1, TAF1, PXR1, ZUO1, YRF1-3, YHL050C, EFM1, MUP3, RPL8A, GUT1, WSC4, OPI1, DUR3, RPS20, PRS3, STE20,
LAG1, LEU5, GPA1, ERG11, RPL27A, DED81, YHR020W, THR1, VMA16, RPN1, RRM3, ERC1, MSC7, VMA10, BCD1, NCP1, INM1, FSH1, CIC1, SSZ1, RRP3, SSF1, ERG7, NOP10, IRE1,
KSP1, STE12, GAR1, MSR1, HXT1, SFB3, TRA1, MSH1, LSM12, EPT1, YHS7, ARP1, ECM14, NSG1, DSE2, DCD1, IMP3, SKG6, RTT107, MPC2, SOL3, DBP8, NMD3, ENO2, OYE2,
SVP26, RGD3, GND1, GPI16, CTF8, LNP1, EGD2, UTP9, RIX1, RPS4B, MNL1, SCH9, SKN7, IMD2, YIL177C, VTH1, YIL165C, NIT1, SUC2, UBP7, RPL40A, AXL2, REV7, TMA108, FKH1,
STH1, QDR1, HIS5, NUP159, HPM1, YIL108W, DPH1, UTP25, KTR7, CAB2, AIR1, RPN2, SER33, YIL067C, EFM4, VHR1, YIL054W, GPP1, RPL34B, NEO1, SYG1, MET30, AGE2, CBR1, APQ12,
TED1, NOT3, CKA1, SSM4, RPL2B, SNL1, FAA3, URM1, EPS1, MPH1, IST3, PAN1, MET28, FLO11, SEC11, DAL81, LYS1, NRE1, YJL225C, REE1, YJL213W, OPT1, ECM25, ACO2, PHO90,
UBP12, ELO1, YJL193W, SOP4, RPS22A, MNN5, ATP12, CPS1, SET2, JJJ2, FAR1, RPA34, SFH5, TIM17, MRS3, SPT10, GCD14, MTC1, ALB1, PHO86, ASF1, GSH1, SAP185, MPS3, CCT3,
VTC4, RPC17, NOP9, CCT8, SYS1, OST1, MPP10, MET3, SPC1, YJR015W, RAD26, GEF1, URB2, ISY1, MNN14, CCT5, HAM1, OPI3, MOG1, HOC1, MIR1, EAF6, JSN1, RPL43B, ADO1,
CPA2, TDA4, RPS5, YJR124C, VPS70, MNS1, MET5, HOM6, IPA1, PMT4, HMS2, SRY1, URA1, OXP1, TRP3, STE6, EMC3, LOS1, PTK1, PEX1, DPH2, SPE1, LOT5, PRS1, RPL17A,
ZRT3, TPO5, SNU114, EBP2, MRP49, TPK3, RPS27A, GPM1, AVT3, LTV1, SDH3, PGM1, OAC1, AAT1, SEG2, HSL1, UTP11, CWP1, CAB3, HOT13, RRP14, TEF4, VMA5, DHR2, PSG1,
AAN1, LHS1, NUP100, TMA19, OAR1, DEF1, DCW1, PRI2, TUL1, YKL033W-A, IXR1, MAE1, TFA1, TCD2, URA6, MAK11, RAM2, URB1, MRT4, LAC1, RPL14A, AUR1, MET14, MIC60, RPC37,
SAP190, KAE1, YKR041W, RPS21A, TIF1, UTP30, MET1, DRE2, MTD1, DAD2, HBS1, MRPL20, PRP16, TVP38, RPL40B, MLP1, BAS1, YLL067C, YLL066C, MMP1, JLP1, YCT1, RPL8B, FPS1, PRP19,
GRC3, GPI13, POM33, KNS1, DPS1, BPT1, EMC6, SOF1, PSR1, COX17, DRS1, MMM1, DNM1, NOC3, PAM18, RLP24, MEU1, POM34, YEH2, SDO1, AAT2, RPL15A, RSC58, RIC1, AFB1,
TRX1, PDC1, RPS0B, EMA19, NRS1, SPT8, ERG3, SHM2, RPL22A, BMT6, SND2, SPC3, FYV7, MEF1, RGR1, RFU1, RPL10, EMP70, GAA1, GEP5, SUL2, GIS3, IOC2, KIN2, CDC45,
REA1, YLR108C, DIP2, ZRT2, NHA1, SLS1, DPH6, ACS2, RNH203, SEC10, RPS31, CBF5, MDL1, PEX13, HCR1, PWP1, NOP56, YKE2, HRD3, CDC123, COA4, RSA3, UTP13, IFH1, MAP1,
YEF3, CQD2, RPS28B, SEC22, DBP9, NNT1, GCD7, GSP1, YHC1, MET17, CDA2, ATG39, CWC24, RPL38, CHS5, RPS25B, NUP2, SGD1, RPP0, FKS1, KAP95, TAL1, ILV5, RSC2, YLR358C,
ADE13, GRX8, RPS22B, SSQ1, STP3, SEC61, NAM2, IKI3, STE23, AFG2, DUS3, RPL31B, UTP21, CTR3, BER1, YLR419W, URA4, CRN1, IMD3, TSR2, RPS1A, VMA6, RPL6B, FPR4, FMP27,
YRF1-4, YRF1-5, YML133C, ERO1, ERG13, TUB3, ATR1, VAN1, TAF8, DAT1, ARG81, UFO1, YML082W, TDA9, CFF1, WAR1, ERV41, RPS1B, SUR7, GAL80, RRN11, CAT2, NDC1, USA1, YOX1,
RPS18B, RPS17A, OST6, YML018C, PSP2, ERV25, MRPL39, ERG6, GIS4, SEC59, BUD22, ERG5, SOK2, UBC7, MSN2, ARG80, ERB1, FAR3, STV1, ARG7, TVP18, SDD2, SEC14, NAM7, ADH3,
SEG1, NPL6, UTP15, MUB1, YKU80, ILV2, ASC1, ADE17, RPL15B, YMR122C, PKR1, ECM16, RRB1, ERG29, RPL13B, RPS16A, TIF34, SWP1, HLJ1, PAH1, SPT21, RGM1, HSC82, GCV2, RPL36A,
CLN1, ERG2, ERG12, YMR209C, EFR3, SCJ1, GAS3, SKY1, GUA1, ERG8, FMP42, TAF7, YHM2, RPL20A, COA6, TRM732, TIF11, CUE1, SCS7, FCP1, NGL2, HSH155, HAS1, LCB1, ADE4,
ADH2, SCW10, GAS1, UPA2, YMR317W, FET4, YMR321C, YRF1-6, RPD3, LEM3, EMW1, SKP2, STB1, KRI1, RPL18B, TOS6, TRF5, CLA4, MRX6, PUS4, MID1, RFC3, PCL1, ERG24, CAF120,
MET2, LYP1, SIP3, FOL1, CRS1, VPS75, CWC25, SUI1, SLA2, ZWF1, KEX2, CSL4, ADE12, ALG9, PPN2, RAP1, SSB2, RIO2, GCR2, WHI3, YNL193W, KAR1, UBP10, IPI3, RHO5,
RPS3, PSD1, RPL42A, PGA1, YCK2, GIM3, PGA2, LSM7, MFA2, EAF7, TOM22, CPT1, NAF1, NMA111, NCS2, DCP2, RPC19, DBP2, NOP15, YNL108C, LEU4, MET4, POL1, YNL095C, TCB2,
RPL16B, RPL9B, SUN4, NOP2, ARP5, SLM2, YIP3, BOP3, BCL1, SIW14, HHF2, FAP1, RCM1, HDA1, PUB1, HRB1, LRO1, TIM23, ARE2, YNR021W, ALG12, DBP6, COQ2, MVD1, LYS9,
BRE5, NOG2, ESF2, FRE4, YNR064C, YNR065C, DSE4, COS10, BDS1, YOL162W, YOL159C-A, ENB1, SPT20, PEX11, PSF3, CTR9, RIB4, PPM2, ALR1, RPL25, MDH2, TRM13, TRM11, SMF1, RPS19A,
RPL18A, MCH4, PAP2, MDY2, WRS1, RFC4, YPQ1, IRA2, REX4, AVO1, BRX1, RIB2, MET22, GPD2, ARG1, GPM3, PSH1, GAL11, NOP12, RPS15, RPP2A, YOL029C, YAP7, IFM1, TSR4,
YOL014W, RCL1, CSI2, TOP1, SIN3, PFA4, RRP6, TIR2, HMS1, DBP5, RAT1, ETT1, VHS3, RPL3, MSA1, ALG8, NRT1, CDC21, RTS2, BUD21, OST3, TCB1, YVC1, PTC5, TMA46,
ARF3, RKI1, RPS7A, NUP1, KTR1, RAS1, RGS2, LEU9, CEX1, RPO31, RIO1, ADE2, ORT1, EFT1, LSC1, ELG1, PNO1, SLP1, RPS28A, GLN4, SYC1, RPS30B, SER1, MSB1, ULS1,
LIP5, MRM1, DED1, NOC2, RET1, NPT1, RPB10, STE4, RUD3, RFC1, STE13, MCT1, ODC2, RPB8, KIN4, RPL33B, ABP140, PUS7, ENV9, NAT5, SEC63, RPT4, GCD1, DSE3, PNT1,
VPH1, FSF1, YTM1, CAF20, PLP2, RPS10A, RRS1, MBF1, DGK1, RPL20B, COT1, HSH49, LDB19, PRO2, FRT1, MYO2, MIP1, ALA1, RPA43, PUT4, GDS1, VTS1, PRT1, PRE10, GDH1,
YOR376W, FRE5, FDH1, YRF1-7, SAM3, SAM4, DIP5, KEL3, FUM1, RPL36B, YPL245W, SUI3, VMA11, NSL1, NEW1, FMP40, FLC1, RPL1A, PCL8, SAR1, BMS1, PUS1, NIP7, TYW1, CSM4,
ETL1, DDC1, GUP2, RTT10, CUP9, SVS1, CDC60, AIM44, ATG5, PXA1, NOP53, RPL33A, GIP3, RPL5, TAF14, NAN1, IDI1, BEM3, PEX25, YPL108W, SSE1, MSD1, FMP30, MSY1, EEB1,
NOG1, SSU1, GLR1, ELP3, SEC16, MOT1, YPL080C, RPL21B, YTA6, UBP16, YPL068C, RGL1, VPS28, ALD6, MNN9, DIG1, SGF11, EGD1, SVL3, TRM44, PDH1, HAA1, SUT2, RPA135, CMR3,
TIF6, SDD4, EAF3, YME1, CCL1, NTO1, HTS1, GLN1, RPL43A, TAH18, NHP6A, YPR053C, YMC1, FCY1, YPR063C, SPE3, YPR071W, LTP1, DIB1, SUA7, SRP54, YPR089W, MRPL51, RPL11A, FHL1,
MRD1, HOB2, MRI1, CLB5, CTR1, RPS23B, CTF4, RRP9, LOA1, ASN1, SGV1, TIF3, MET16, NUT2, DPB2, HDA3, AOS1, RPO26, RPC82, QCR2, OPT2, SGE1, ARR1, GDH3, ECM1,
ACS1, GCV3, ERV46, CYC3, CDC19, RBG1, FUN12, DRS2, PMT2, FUN26, CCR4, ATS1, FUN30, SYN8, DEP1, ERP2, EFB1, NUP60, ERP1, BUD14, YBL112C, PKC1, BNA4, MRX3, MAP2,
RPL23A, BOI1, ALG3, YBL081W, NUP170, ILS1, RPS8A, KTI11, SEF1, IAI11, PTH2, TOD6, SAS3, PIN4, FUI1, URA7, HEK2, YBL029W, RPL19B, LSM2, NCL1, MCM2, RFT1, PEP1, RRN6,
SCT1, HTB2, RER2, RCR1, IPP1, GRX7, MNN2, KAP104, FUR4, OLA1, CDS1, RKM3, EDS1, HMT1, ATP3, QDR3, TCM62, RPS11B, REG2, TRM7, NRG2, TAT1, PFF1, ECM33, RPG1,
UBC4, TEC1, MIS1, AAC3, ARG3, TRL1, SCP160, PRY3, ICS3, ARG2, UTP18, MRPL8, NUP82, BIT61, ZAP1, TIM54, IRC8, MTR4, AIM22, GYP6, MHP1, HCA4, YPR204W, YBR219C, YCL019W,
YCR024C-B, MHF2, YBL005W-B, LYS20, YDR524C-B, YER160C, YGR038C-A, YAR010C, YGL041C-B, YGR027W-A, YGR035W-A, LSO2, RDN58-2, CMI7, YIR018C-A, MCO6, YKL068W-A, LYS21, HSK3, YML045W, YML040W, SNR10, YNL284C-A, VMA9, YOL038C-A,
YOR142W-A, YRF1-8, SPO24, YPR137C-A, YPR158C-C, SNR30, YBR012W-B, YDR210W-B, YML045W-A, YMR050C, YMR051C, YNCM0025C, YER145C-A, YJL077W-A, MIN9, YHR054C-B, YMR008C-A

RNA-seq analysis - TF Over-expression vs WT (indirect evidence; Bergman 2019, PMID 30924859). Strain cen.pk-113-5D. Condition: Overnight precultures in minimal medium (30°C, 200 rpm) that were scaled up in shake flasks before transferring to 600 mL bioreactors maintained at 30°C, 600 rpm stirring, 36 L h⁻¹ aeration, and pH 5.0. Samples were collected in the glucose-consumption phase. Transcription factor gene overexpression. Genes negatively regulated (1542):
YAL064W-B, YBR096W, EXO84, YMC2, IML3, LYS2, GRS1, VMA2, SHE3, BMT2, MAK5, CNS1, IFA38, CDC28, YSY6, SMY2, RPS6B, RPS9B, YBR197C, TAF5, MCM7, MET8, ATG12, PYC2, YBR220C,
TDP1, MCX1, ABD1, AAG1, ISW1, RRT2, ENP1, HIS7, ARO4, DUT1, TRS20, TAE1, SHM1, REI1, SLM6, EFM2, CHK1, PAF1, DUG2, SSH1, CTP1, VBA2, SUL1, MRC1, KRR1,
SPB1, APA1, EMC1, RRP7, HIS4, AGP1, LEU2, SGF29, ILV6, LDB16, MRPL32, SAT4, ADY2, ADP1, CWH43, MAK31, HTL1, FEN2, RPS14A, ELO2, PHO87, TAF2, YCR043C, PER1, RSC6,
THR4, YIH1, RAD18, PAT1, SRB8, YCR087C-A, CDC39, YCR102C, AAD3, YDL241W, PHO13, OST4, SSB1, HO, TIM22, SHR3, MRPL11, ASF2, ARF1, RPL35A, RBS1, RPL41A, INH1, PCL9, DLD2,
GID12, DLD1, PAR32, GLT1, NRP1, CDC36, CMR1, MSH5, SAS10, RPC53, NOP14, COP1, BPL1, RPL41B, RPP1B, PCL2, CDC48, HNT1, UBP1, EXP1, NUP84, TRM3, RRP42, RPN6, PMT1,
PMT5, YDL085C-A, NDE2, SUB2, THI3, RPL31A, BRE1, AHK1, YET3, RPS29B, TSR1, RAD59, MCH1, PBP4, SLC1, LHP1, KNH1, SIT4, PRM7, BSC1, PUS9, DBP10, TSC13, ATP16, NHP10,
RMD1, SOK1, RPL4B, KCS1, DAS2, RPS11A, LYS14, RPC11, DBF4, EMC10, MAK21, LCB2, RPS13, DOS2, STN1, TVP23, SSS1, RRP1, VTC5, ILT1, DNF2, MSH6, TVP15, ARX1, TMS1,
FOB1, TRM1, INO2, SWF1, ARO1, YCF1, RGP1, PEX7, SAN1, MKC7, TAF12, GIR2, RPA14, YDR157W, HOM2, SAC3, ACL4, TRM82, SEC7, SUP35, NGG1, CCT6, SLY1, NUP42, MSS116,
EBS1, TCP1, UPC2, RAD9, GTB1, ADK1, HEM1, RTN1, LYS4, SEC26, YDR239C, PEX5, MNN10, TRS23, MET32, RKM4, YAP6, CIA1, RRP45, PHM6, SRP101, DPL1, PRO1, CFT1, RSC3,
SUM1, SSF2, DAD4, ASP1, TIM11, YSP2, GPI8, RQC1, SWR1, MRX8, YDR341C, YPS7, YPQ2, TRP4, EAF1, KEI1, YPR1, FRQ1, YRA1, CIN10, SAC7, SHE9, SXM1, NCB2, UTP5,
HPT1, RPB7, ADE8, SIZ1, RPL12B, SIP1, PPZ2, GPI19, DOT1, YDR444W, RPS17B, UTP6, STP1, SPP41, SNM1, KRE2, RIB3, MZM1, ITR1, RPL37B, SAM2, GMC1, EUG1, FPR2, RBA50,
FDC1, YDR541C, YEL077C, RMD6, DLD3, YEL067C, HPA3, CAN1, PCM1, HAT2, POL5, RPL12A, VMA8, GLY1, IES6, GTA1, GDA1, UTR2, RAD23, ANP1, SPF1, BUD16, VMA3, SNU13, GEA2,
TIM9, EAF5, PMP2, EDC3, WBP1, IRC22, MNN1, YND1, NUG1, TMA20, SEC3, AFG3, SBH2, GPA2, SRB4, PRO3, ZRG8, EDC2, ARB1, GLN3, MXR1, ACA1, SAP1, ISD11, TPA1,
HOM3, HIS1, FCY2, PET117, PCL6, FCY21, CEM1, THO1, ICL1, RNR1, RPS24A, PTP3, YER076C, SER3, GET2, ILV1, TRP2, MET6, PUP3, RPS8B, TMN3, RPL23B, SHO1, RSP5, LCP5,
SAK1, RPS26B, GLC7, RTR1, SPT15, BEM2, CHD1, PAB1, GRX4, YER186C, YRF1-2, YFL068W, YFL065C, AGP3, ALR2, RPO41, MOB2, MIL1, HAC1, BUD27, FRS2, CDC4, SMC1, SPB4, DEG1,
SAD1, GCN20, MIC19, CSS2, CDC14, PTR3, MET10, RPL29, QCR6, PHO4, DUG1, BNA6, IRC7, MNT2, ZRT1, HXK2, GUS1, RTF1, YGL235W, ADE57, TAN1, VRG4, NIF3, BOL2, SIP2,
POX1, ARO8, EMP24, TPN1, NUP49, YGL159W, CDC43, PEX14, INO80, ARO2, ROG1, MRF1, GPI10, FLC3, MET13, PRP43, YGL114W, SLD3, TAF6, NSA1, YGL108C, RMD9, ARC1, RPL28, LSG1,
USE1, SRM1, NUP145, YGL088W, HNM1, RPL7A, PYC1, SDS23, OLE1, TIF4632, HEM2, MIG1, CGR1, SCW11, CWH41, TRP5, STT3, JAC1, PUF4, ERG4, LEU1, PMA1, EFM5, PEX31, PRP18,
MCY1, YGR017W, YGR018C, RPS25A, RPL26B, BUD9, YGR045C, TFC4, SCM4, YGR054W, RSC1, ERG25, YGR067C, ART5, SMD1, PAC10, GCD2, UTP22, PRP31, VAS1, NOP7, CLB1, CLB6, SPT6, YGR117C,
MEP1, YGR122W, PPT1, ASN2, UTP8, SYF2, RPL24B, CYS4, PTI1, MTR3, NSR1, TIF4631, PUS6, RBG2, ATF2, TYS1, HIP1, SKI6, ELP2, ADE3, CIR1, YGR210C, ZPR1, CCH1, SMI1,
YHB1, PEX21, PFK1, SDA1, NOP19, APL6, BUD32, MES1, FOL2, SLH1, TAF1, PXR1, ZUO1, YRF1-3, YHL050C, EFM1, MUP3, RPL8A, GUT1, WSC4, OPI1, DUR3, RPS20, PRS3, STE20,
LAG1, LEU5, GPA1, ERG11, RPL27A, DED81, YHR020W, THR1, VMA16, RPN1, RRM3, ERC1, MSC7, VMA10, BCD1, NCP1, INM1, FSH1, CIC1, SSZ1, RRP3, SSF1, ERG7, NOP10, IRE1,
KSP1, STE12, GAR1, MSR1, HXT1, SFB3, TRA1, MSH1, LSM12, EPT1, YHS7, ARP1, ECM14, NSG1, DSE2, DCD1, IMP3, SKG6, RTT107, MPC2, SOL3, DBP8, NMD3, ENO2, OYE2,
SVP26, RGD3, GND1, GPI16, CTF8, LNP1, EGD2, UTP9, RIX1, RPS4B, MNL1, SCH9, SKN7, IMD2, YIL177C, VTH1, YIL165C, NIT1, SUC2, UBP7, RPL40A, AXL2, REV7, TMA108, FKH1,
STH1, QDR1, HIS5, NUP159, HPM1, YIL108W, DPH1, UTP25, KTR7, CAB2, AIR1, RPN2, SER33, YIL067C, EFM4, VHR1, YIL054W, GPP1, RPL34B, NEO1, SYG1, MET30, AGE2, CBR1, APQ12,
TED1, NOT3, CKA1, SSM4, RPL2B, SNL1, FAA3, URM1, EPS1, MPH1, IST3, PAN1, MET28, FLO11, SEC11, DAL81, LYS1, NRE1, YJL225C, REE1, YJL213W, OPT1, ECM25, ACO2, PHO90,
UBP12, ELO1, YJL193W, SOP4, RPS22A, MNN5, ATP12, CPS1, SET2, JJJ2, FAR1, RPA34, SFH5, TIM17, MRS3, SPT10, GCD14, MTC1, ALB1, PHO86, ASF1, GSH1, SAP185, MPS3, CCT3,
VTC4, RPC17, NOP9, CCT8, SYS1, OST1, MPP10, MET3, SPC1, YJR015W, RAD26, GEF1, URB2, ISY1, MNN14, CCT5, HAM1, OPI3, MOG1, HOC1, MIR1, EAF6, JSN1, RPL43B, ADO1,
CPA2, TDA4, RPS5, YJR124C, VPS70, MNS1, MET5, HOM6, IPA1, PMT4, HMS2, SRY1, URA1, OXP1, TRP3, STE6, EMC3, LOS1, PTK1, PEX1, DPH2, SPE1, LOT5, PRS1, RPL17A,
ZRT3, TPO5, SNU114, EBP2, MRP49, TPK3, RPS27A, GPM1, AVT3, LTV1, SDH3, PGM1, OAC1, AAT1, SEG2, HSL1, UTP11, CWP1, CAB3, HOT13, RRP14, TEF4, VMA5, DHR2, PSG1,
AAN1, LHS1, NUP100, TMA19, OAR1, DEF1, DCW1, PRI2, TUL1, YKL033W-A, IXR1, MAE1, TFA1, TCD2, URA6, MAK11, RAM2, URB1, MRT4, LAC1, RPL14A, AUR1, MET14, MIC60, RPC37,
SAP190, KAE1, YKR041W, RPS21A, TIF1, UTP30, MET1, DRE2, MTD1, DAD2, HBS1, MRPL20, PRP16, TVP38, RPL40B, MLP1, BAS1, YLL067C, YLL066C, MMP1, JLP1, YCT1, RPL8B, FPS1, PRP19,
GRC3, GPI13, POM33, KNS1, DPS1, BPT1, EMC6, SOF1, PSR1, COX17, DRS1, MMM1, DNM1, NOC3, PAM18, RLP24, MEU1, POM34, YEH2, SDO1, AAT2, RPL15A, RSC58, RIC1, AFB1,
TRX1, PDC1, RPS0B, EMA19, NRS1, SPT8, ERG3, SHM2, RPL22A, BMT6, SND2, SPC3, FYV7, MEF1, RGR1, RFU1, RPL10, EMP70, GAA1, GEP5, SUL2, GIS3, IOC2, KIN2, CDC45,
REA1, YLR108C, DIP2, ZRT2, NHA1, SLS1, DPH6, ACS2, RNH203, SEC10, RPS31, CBF5, MDL1, PEX13, HCR1, PWP1, NOP56, YKE2, HRD3, CDC123, COA4, RSA3, UTP13, IFH1, MAP1,
YEF3, CQD2, RPS28B, SEC22, DBP9, NNT1, GCD7, GSP1, YHC1, MET17, CDA2, ATG39, CWC24, RPL38, CHS5, RPS25B, NUP2, SGD1, RPP0, FKS1, KAP95, TAL1, ILV5, RSC2, YLR358C,
ADE13, GRX8, RPS22B, SSQ1, STP3, SEC61, NAM2, IKI3, STE23, AFG2, DUS3, RPL31B, UTP21, CTR3, BER1, YLR419W, URA4, CRN1, IMD3, TSR2, RPS1A, VMA6, RPL6B, FPR4, FMP27,
YRF1-4, YRF1-5, YML133C, ERO1, ERG13, TUB3, ATR1, VAN1, TAF8, DAT1, ARG81, UFO1, YML082W, TDA9, CFF1, WAR1, ERV41, RPS1B, SUR7, GAL80, RRN11, CAT2, NDC1, USA1, YOX1,
RPS18B, RPS17A, OST6, YML018C, PSP2, ERV25, MRPL39, ERG6, GIS4, SEC59, BUD22, ERG5, SOK2, UBC7, MSN2, ARG80, ERB1, FAR3, STV1, ARG7, TVP18, SDD2, SEC14, NAM7, ADH3,
SEG1, NPL6, UTP15, MUB1, YKU80, ILV2, ASC1, ADE17, RPL15B, YMR122C, PKR1, ECM16, RRB1, ERG29, RPL13B, RPS16A, TIF34, SWP1, HLJ1, PAH1, SPT21, RGM1, HSC82, GCV2, RPL36A,
CLN1, ERG2, ERG12, YMR209C, EFR3, SCJ1, GAS3, SKY1, GUA1, ERG8, FMP42, TAF7, YHM2, RPL20A, COA6, TRM732, TIF11, CUE1, SCS7, FCP1, NGL2, HSH155, HAS1, LCB1, ADE4,
ADH2, SCW10, GAS1, UPA2, YMR317W, FET4, YMR321C, YRF1-6, RPD3, LEM3, EMW1, SKP2, STB1, KRI1, RPL18B, TOS6, TRF5, CLA4, MRX6, PUS4, MID1, RFC3, PCL1, ERG24, CAF120,
MET2, LYP1, SIP3, FOL1, CRS1, VPS75, CWC25, SUI1, SLA2, ZWF1, KEX2, CSL4, ADE12, ALG9, PPN2, RAP1, SSB2, RIO2, GCR2, WHI3, YNL193W, KAR1, UBP10, IPI3, RHO5,
RPS3, PSD1, RPL42A, PGA1, YCK2, GIM3, PGA2, LSM7, MFA2, EAF7, TOM22, CPT1, NAF1, NMA111, NCS2, DCP2, RPC19, DBP2, NOP15, YNL108C, LEU4, MET4, POL1, YNL095C, TCB2,
RPL16B, RPL9B, SUN4, NOP2, ARP5, SLM2, YIP3, BOP3, BCL1, SIW14, HHF2, FAP1, RCM1, HDA1, PUB1, HRB1, LRO1, TIM23, ARE2, YNR021W, ALG12, DBP6, COQ2, MVD1, LYS9,
BRE5, NOG2, ESF2, FRE4, YNR064C, YNR065C, DSE4, COS10, BDS1, YOL162W, YOL159C-A, ENB1, SPT20, PEX11, PSF3, CTR9, RIB4, PPM2, ALR1, RPL25, MDH2, TRM13, TRM11, SMF1, RPS19A,
RPL18A, MCH4, PAP2, MDY2, WRS1, RFC4, YPQ1, IRA2, REX4, AVO1, BRX1, RIB2, MET22, GPD2, ARG1, GPM3, PSH1, GAL11, NOP12, RPS15, RPP2A, YOL029C, YAP7, IFM1, TSR4,
YOL014W, RCL1, CSI2, TOP1, SIN3, PFA4, RRP6, TIR2, HMS1, DBP5, RAT1, ETT1, VHS3, RPL3, MSA1, ALG8, NRT1, CDC21, RTS2, BUD21, OST3, TCB1, YVC1, PTC5, TMA46,
ARF3, RKI1, RPS7A, NUP1, KTR1, RAS1, RGS2, LEU9, CEX1, RPO31, RIO1, ADE2, ORT1, EFT1, LSC1, ELG1, PNO1, SLP1, RPS28A, GLN4, SYC1, RPS30B, SER1, MSB1, ULS1,
LIP5, MRM1, DED1, NOC2, RET1, NPT1, RPB10, STE4, RUD3, RFC1, STE13, MCT1, ODC2, RPB8, KIN4, RPL33B, ABP140, PUS7, ENV9, NAT5, SEC63, RPT4, GCD1, DSE3, PNT1,
VPH1, FSF1, YTM1, CAF20, PLP2, RPS10A, RRS1, MBF1, DGK1, RPL20B, COT1, HSH49, LDB19, PRO2, FRT1, MYO2, MIP1, ALA1, RPA43, PUT4, GDS1, VTS1, PRT1, PRE10, GDH1,
YOR376W, FRE5, FDH1, YRF1-7, SAM3, SAM4, DIP5, KEL3, FUM1, RPL36B, YPL245W, SUI3, VMA11, NSL1, NEW1, FMP40, FLC1, RPL1A, PCL8, SAR1, BMS1, PUS1, NIP7, TYW1, CSM4,
ETL1, DDC1, GUP2, RTT10, CUP9, SVS1, CDC60, AIM44, ATG5, PXA1, NOP53, RPL33A, GIP3, RPL5, TAF14, NAN1, IDI1, BEM3, PEX25, YPL108W, SSE1, MSD1, FMP30, MSY1, EEB1,
NOG1, SSU1, GLR1, ELP3, SEC16, MOT1, YPL080C, RPL21B, YTA6, UBP16, YPL068C, RGL1, VPS28, ALD6, MNN9, DIG1, SGF11, EGD1, SVL3, TRM44, PDH1, HAA1, SUT2, RPA135, CMR3,
TIF6, SDD4, EAF3, YME1, CCL1, NTO1, HTS1, GLN1, RPL43A, TAH18, NHP6A, YPR053C, YMC1, FCY1, YPR063C, SPE3, YPR071W, LTP1, DIB1, SUA7, SRP54, YPR089W, MRPL51, RPL11A, FHL1,
MRD1, HOB2, MRI1, CLB5, CTR1, RPS23B, CTF4, RRP9, LOA1, ASN1, SGV1, TIF3, MET16, NUT2, DPB2, HDA3, AOS1, RPO26, RPC82, QCR2, OPT2, SGE1, ARR1, GDH3, ECM1,
ACS1, GCV3, ERV46, CYC3, CDC19, RBG1, FUN12, DRS2, PMT2, FUN26, CCR4, ATS1, FUN30, SYN8, DEP1, ERP2, EFB1, NUP60, ERP1, BUD14, YBL112C, PKC1, BNA4, MRX3, MAP2,
RPL23A, BOI1, ALG3, YBL081W, NUP170, ILS1, RPS8A, KTI11, SEF1, IAI11, PTH2, TOD6, SAS3, PIN4, FUI1, URA7, HEK2, YBL029W, RPL19B, LSM2, NCL1, MCM2, RFT1, PEP1, RRN6,
SCT1, HTB2, RER2, RCR1, IPP1, GRX7, MNN2, KAP104, FUR4, OLA1, CDS1, RKM3, EDS1, HMT1, ATP3, QDR3, TCM62, RPS11B, REG2, TRM7, NRG2, TAT1, PFF1, ECM33, RPG1,
UBC4, TEC1, MIS1, AAC3, ARG3, TRL1, SCP160, PRY3, ICS3, ARG2, UTP18, MRPL8, NUP82, BIT61, ZAP1, TIM54, IRC8, MTR4, AIM22, GYP6, MHP1, HCA4, YPR204W, YBR219C, YCL019W,
YCR024C-B, MHF2, YBL005W-B, LYS20, YDR524C-B, YER160C, YGR038C-A, YAR010C, YGL041C-B, YGR027W-A, YGR035W-A, LSO2, RDN58-2, CMI7, YIR018C-A, MCO6, YKL068W-A, LYS21, HSK3, YML045W, YML040W, SNR10, YNL284C-A, VMA9, YOL038C-A,
YOR142W-A, YRF1-8, SPO24, YPR137C-A, YPR158C-C, SNR30, YBR012W-B, YDR210W-B, YML045W-A, YMR050C, YMR051C, YNCM0025C, YER145C-A, YJL077W-A, MIN9, YHR054C-B, YMR008C-A

RNA-seq analysis - TF Over-expression vs WT (indirect evidence; Bergman 2019, PMID 30924859). Strain cen.pk-113-5D. Condition: Cells at mid-log phase with YPD medium (glucose medium). Genes negatively regulated (620):
FLO9, YBR096W, VMA2, AGP2, ATG42, ADH5, MRPS9, RTC2, IFA38, YSY6, SMY2, EHT1, MCM7, DUR12, MET8, YBR220C, TDP1, SHM1, MRPL37, CHK1, PAF1, DUG2, VBA2, SUL1, PHO89,
MAL33, VBA3, MIC10, KTA1, POF1, STE50, HIS4, HBN1, KCC4, ILV6, CIT2, YCR006C, SAT4, CWH43, FEN2, THR4, RAD18, SED4, IMG2, FIG2, AAD3, AAD4, AIM6, HO, GCS1,
GDH2, HEM3, MGT1, GGC1, ASF2, DLD1, GLT1, CDC36, CDC9, ENT1, MSH5, COP1, CRD1, RPL41B, EXP1, YFH1, RAD59, SLC1, MRP10, PRM7, PUS9, DBP10, OSH2, ERP3, GRX6,
YDL009C, MCD1, GAL3, YDR010C, MIX14, HEM12, MAK21, TVP15, ALT2, KIN1, INO2, SWF1, YCF1, MKC7, TAF12, HMO1, GTB1, ADK1, COX20, HEM1, MRPL7, PEX5, CTA1, SRP101, DPL1,
ATP5, PRO1, CPR5, SRB7, GIC2, SSF2, OMS1, GPI8, RQC1, PAL1, KEI1, ATP17, ATO3, MRP20, YDR415C, BNA7, JIP4, CWC21, ITR1, SAM2, GIN4, FPR2, QCR7, FDC1, YEL067C,
HPA3, AFG1, VMA8, UTR2, UBC8, IRC22, SEC3, FAA2, GPA2, YAT2, CHO1, SAP1, FCY2, CEM1, ICL1, RRT13, RNR1, MET6, IES5, TMN3, GLC7, GDI1, LSM5, YER152C, OXA1,
YER158C, DNF1, ADK2, YFL067W, SNZ3, ZNF1, FMP32, MIL1, HAC1, CAF16, LPD1, GCN20, CSS2, PTR3, MET10, QCR6, PHO4, ERJ5, RTG2, GUS1, MTO1, NIF3, MDM34, MIG2, DSD1,
TPN1, ARO2, RRT6, YGL140C, PCL10, YGL114W, MLC1, SRM1, NUP145, MNP1, SDS23, DST1, SCW11, CWH41, STT3, COG7, ERG26, DPC29, IMO32, SCM4, YGR054W, VHT1, TOM20, GCD2, PDC6,
VAS1, SHY1, MEP1, MSM1, PMT6, TDA10, DIE2, LSC2, YGR266W, SLH1, MAL13, YRF1-3, YHL049C, NPR3, STE20, MRP4, TCD1, TIM10, TDA3, MAS2, THR1, VMA16, MSC7, DOG1, YHK8,
SMF2, PTC7, LAM4, CTM1, UBA4, APE4, LSM12, CIA2, EPT1, SKG6, RTT107, SOL3, MTG2, OYE2, PTH1, YHR214W, YHR218W, YIL177C, NIT1, UBP7, GUT2, TMA108, NUP159, RSM25, AVT7,
SER33, EFM4, CBR1, TED1, TIM44, DOT5, FAA3, IST3, PAN1, MET28, FLO11, SEC11, DAL81, DAL4, DAL2, YJL225C, YJL218W, NUC1, YJL206C, UBP12, ATG36, SET2, INO1, PHO86, MDV1,
PAM16, SAP185, YJL028W, MET3, YJR015W, TES1, RBH2, NUP85, CYC1, HAM1, OPI3, MOG1, MIR1, RPL43B, SFC1, ATP2, RSF2, STR2, MNS1, MET5, PMT4, YJR146W, BAT2, DAL5, SRY1,
URA1, YRA2, EMC3, PEX1, MST1, ZRT3, TPO5, SDH1, LTV1, CMC1, RAD27, AAT1, SEG2, CAB3, PSG1, LHS1, NUP100, BLI1, DEF1, DCW1, PTM1, YKL033W-A, IXR1, TFA1, MEH1,
PRY2, GAP1, YKR041W, GPT2, MSA2, DAD2, PCK1, BAS1, YLL066C, MHT1, EMC6, PAM18, RLP24, YLR012C, AAT2, RAD5, PET309, EMP46, EMP70, ALT1, XDJ1, GEP5, MIM2, ZRT2, ACS2,
UPS2, APS1, IDP2, SWI6, PEX13, COQ9, HRD3, UTP13, LIP2, TMA7, ATP14, MRPL15, CHS5, DIC1, GRX8, FBP1, SWC7, ATP10, AFG2, CTR3, CRN1, MRPL4, YLR464W, YRF1-5, YML133C,
VAN1, AIM33, ATP18, HMG1, POB3, NTE1, NDC1, OST6, PPZ1, TAF4, CLU1, MRPL3, ARG7, SDD2, ADH3, ILV2, MYO5, YMR122C, PKR1, SWP1, TPP1, MME1, SPT21, ICY1, TOM40,
ERG8, FMP42, TAF7, MTF1, YHM2, COA6, TPS3, SCS7, MRPL33, ADH2, UBP15, YRF1-6, SNZ2, AAD14, PEX6, KRI1, RPL18B, TOS6, CLA4, PUS4, MRPL10, ERG24, MET2, SEC2, LYP1,
YIF1, ATX1, FOL1, ZWF1, ADE12, PPN2, GCR2, DUG3, MRPL19, RHO5, MRPL22, PSD1, MEP2, EAF7, TEP1, TOM70, MLS1, LEU4, MIC27, TCB2, SAL1, PMS1, MSK1, POR1, BOP3,
HHF2, KTR5, RCM1, HDA1, CIT1, ATO2, LRO1, TIM23, YNR021W, CPR8, MRX15, MVD1, POP2, BDS1, YOL163W, YOL162W, FRE7, SPT20, RIB4, TRM13, YPQ1, MPD2, APM4, MSE1, MDM38,
CSI2, PFA4, CYC2, TGL5, LPX1, OST3, YVC1, CMR2, ARF3, RKI1, KTR1, CRC1, RAS1, AZF1, LEO1, ELG1, SLP1, SEY1, SYC1, TUF1, MCA1, MGM1, RFC1, ODC2, DSC3,
SEC63, RDL2, LDB19, PRO2, SCD5, MIP1, ALA1, CIN1, CIR2, PRE10, PIP2, PHR1, SAM3, ATP15, KEL3, YAH1, SUI3, SAR1, BMS1, TYW1, RSA1, MRPL40, COX10, KIP2, ATG5,
UME1, ODC1, CAR1, YPL108W, EEB1, SSU1, SEC16, ATP4, YPL062W, ALD6, MNN9, SUV3, SKS1, RMI1, MET12, AEP3, ICL2, CMR3, RLF2, ATP20, EAF3, ATH1, NTO1, JID1, DIB1,
SRP54, RDS3, YPR099C, DBF20, CTR1, ASN1, MRP2, MET16, AOS1, RPO26, RPC82, CLN3, FUN12, FUN26, SWC3, ERP2, YAT1, YAR068W, YBL112C, YBL111C, MRX3, AVT5, BOI1, ALG3, YBL081W,
ILS1, EDE1, COR1, POL12, HAP3, PEP1, ACH1, SCT1, HIR1, SLA1, ECM15, IPP1, MNN2, QDR3, POL30, TRL1, PRY3, BIT61, ZAP1, TIM54, ECM19, SNR19, CSH1, YAR010C, YGR027W-A,
YHR086W-A, YJR028W, LYS21, YML045W, YOR142W-A, YOR376W-A, YRF1-8, YPL257W-A, YPR137C-A, YPR158C-C, SNR64, SNR8, SNR9, YGR161W-C, YHR214C-C, YHR214C-D, YML045W-A, YMR050C, YMR051C, YJL077W-A

RNA-seq analysis - TF Over-expression vs WT (indirect evidence; Bergman 2019, PMID 30924859). Strain cen.pk-113-5D. Condition: Overnight precultures in minimal medium (30°C, 200 rpm) that were scaled up in shake flasks before transferring to 600 mL bioreactors maintained at 30°C, 600 rpm stirring, 36 L h⁻¹ aeration, and pH 5.0. Samples were collected in the ethanol-consumption phase. Transcription factor gene overexpression. Genes negatively regulated (620):
FLO9, YBR096W, VMA2, AGP2, ATG42, ADH5, MRPS9, RTC2, IFA38, YSY6, SMY2, EHT1, MCM7, DUR12, MET8, YBR220C, TDP1, SHM1, MRPL37, CHK1, PAF1, DUG2, VBA2, SUL1, PHO89,
MAL33, VBA3, MIC10, KTA1, POF1, STE50, HIS4, HBN1, KCC4, ILV6, CIT2, YCR006C, SAT4, CWH43, FEN2, THR4, RAD18, SED4, IMG2, FIG2, AAD3, AAD4, AIM6, HO, GCS1,
GDH2, HEM3, MGT1, GGC1, ASF2, DLD1, GLT1, CDC36, CDC9, ENT1, MSH5, COP1, CRD1, RPL41B, EXP1, YFH1, RAD59, SLC1, MRP10, PRM7, PUS9, DBP10, OSH2, ERP3, GRX6,
YDL009C, MCD1, GAL3, YDR010C, MIX14, HEM12, MAK21, TVP15, ALT2, KIN1, INO2, SWF1, YCF1, MKC7, TAF12, HMO1, GTB1, ADK1, COX20, HEM1, MRPL7, PEX5, CTA1, SRP101, DPL1,
ATP5, PRO1, CPR5, SRB7, GIC2, SSF2, OMS1, GPI8, RQC1, PAL1, KEI1, ATP17, ATO3, MRP20, YDR415C, BNA7, JIP4, CWC21, ITR1, SAM2, GIN4, FPR2, QCR7, FDC1, YEL067C,
HPA3, AFG1, VMA8, UTR2, UBC8, IRC22, SEC3, FAA2, GPA2, YAT2, CHO1, SAP1, FCY2, CEM1, ICL1, RRT13, RNR1, MET6, IES5, TMN3, GLC7, GDI1, LSM5, YER152C, OXA1,
YER158C, DNF1, ADK2, YFL067W, SNZ3, ZNF1, FMP32, MIL1, HAC1, CAF16, LPD1, GCN20, CSS2, PTR3, MET10, QCR6, PHO4, ERJ5, RTG2, GUS1, MTO1, NIF3, MDM34, MIG2, DSD1,
TPN1, ARO2, RRT6, YGL140C, PCL10, YGL114W, MLC1, SRM1, NUP145, MNP1, SDS23, DST1, SCW11, CWH41, STT3, COG7, ERG26, DPC29, IMO32, SCM4, YGR054W, VHT1, TOM20, GCD2, PDC6,
VAS1, SHY1, MEP1, MSM1, PMT6, TDA10, DIE2, LSC2, YGR266W, SLH1, MAL13, YRF1-3, YHL049C, NPR3, STE20, MRP4, TCD1, TIM10, TDA3, MAS2, THR1, VMA16, MSC7, DOG1, YHK8,
SMF2, PTC7, LAM4, CTM1, UBA4, APE4, LSM12, CIA2, EPT1, SKG6, RTT107, SOL3, MTG2, OYE2, PTH1, YHR214W, YHR218W, YIL177C, NIT1, UBP7, GUT2, TMA108, NUP159, RSM25, AVT7,
SER33, EFM4, CBR1, TED1, TIM44, DOT5, FAA3, IST3, PAN1, MET28, FLO11, SEC11, DAL81, DAL4, DAL2, YJL225C, YJL218W, NUC1, YJL206C, UBP12, ATG36, SET2, INO1, PHO86, MDV1,
PAM16, SAP185, YJL028W, MET3, YJR015W, TES1, RBH2, NUP85, CYC1, HAM1, OPI3, MOG1, MIR1, RPL43B, SFC1, ATP2, RSF2, STR2, MNS1, MET5, PMT4, YJR146W, BAT2, DAL5, SRY1,
URA1, YRA2, EMC3, PEX1, MST1, ZRT3, TPO5, SDH1, LTV1, CMC1, RAD27, AAT1, SEG2, CAB3, PSG1, LHS1, NUP100, BLI1, DEF1, DCW1, PTM1, YKL033W-A, IXR1, TFA1, MEH1,
PRY2, GAP1, YKR041W, GPT2, MSA2, DAD2, PCK1, BAS1, YLL066C, MHT1, EMC6, PAM18, RLP24, YLR012C, AAT2, RAD5, PET309, EMP46, EMP70, ALT1, XDJ1, GEP5, MIM2, ZRT2, ACS2,
UPS2, APS1, IDP2, SWI6, PEX13, COQ9, HRD3, UTP13, LIP2, TMA7, ATP14, MRPL15, CHS5, DIC1, GRX8, FBP1, SWC7, ATP10, AFG2, CTR3, CRN1, MRPL4, YLR464W, YRF1-5, YML133C,
VAN1, AIM33, ATP18, HMG1, POB3, NTE1, NDC1, OST6, PPZ1, TAF4, CLU1, MRPL3, ARG7, SDD2, ADH3, ILV2, MYO5, YMR122C, PKR1, SWP1, TPP1, MME1, SPT21, ICY1, TOM40,
ERG8, FMP42, TAF7, MTF1, YHM2, COA6, TPS3, SCS7, MRPL33, ADH2, UBP15, YRF1-6, SNZ2, AAD14, PEX6, KRI1, RPL18B, TOS6, CLA4, PUS4, MRPL10, ERG24, MET2, SEC2, LYP1,
YIF1, ATX1, FOL1, ZWF1, ADE12, PPN2, GCR2, DUG3, MRPL19, RHO5, MRPL22, PSD1, MEP2, EAF7, TEP1, TOM70, MLS1, LEU4, MIC27, TCB2, SAL1, PMS1, MSK1, POR1, BOP3,
HHF2, KTR5, RCM1, HDA1, CIT1, ATO2, LRO1, TIM23, YNR021W, CPR8, MRX15, MVD1, POP2, BDS1, YOL163W, YOL162W, FRE7, SPT20, RIB4, TRM13, YPQ1, MPD2, APM4, MSE1, MDM38,
CSI2, PFA4, CYC2, TGL5, LPX1, OST3, YVC1, CMR2, ARF3, RKI1, KTR1, CRC1, RAS1, AZF1, LEO1, ELG1, SLP1, SEY1, SYC1, TUF1, MCA1, MGM1, RFC1, ODC2, DSC3,
SEC63, RDL2, LDB19, PRO2, SCD5, MIP1, ALA1, CIN1, CIR2, PRE10, PIP2, PHR1, SAM3, ATP15, KEL3, YAH1, SUI3, SAR1, BMS1, TYW1, RSA1, MRPL40, COX10, KIP2, ATG5,
